pantoate--beta-alanine ligase (ADP-forming)
Rhea reaction RHEA:27590

Enzyme classification: EC 6.3.2.44, pantoate--beta-alanine ligase (ADP-forming)
Equation: (R)-pantoate + beta-alanine + ATP = (R)-pantothenate + ADP + phosphate + H(+)
Left side:
- (R)-pantoate: CHEBI:15980; formula C6H11O4, charge -1; SMILES CC(C)(CO)[C@@H](O)C(=O)[O-]
- beta-alanine [β-alanine zwitterion]: CHEBI:57966; formula C3H7NO2, charge 0; SMILES [NH3+]CCC(=O)[O-]
- ATP [ATP(4−)]: CHEBI:30616; formula C10H12N5O13P3, charge -4; SMILES Nc1ncnc2c1ncn2[C@@H]1O[C@H](COP(=O)([O-])OP(=O)([O-])OP(=O)([O-])[O-])[C@@H](O)[C@H]1O
Right side:
- (R)-pantothenate: CHEBI:29032; formula C9H16NO5, charge -1; SMILES CC(C)(CO)[C@@H](O)C(=O)NCCC(=O)[O-]
- ADP [ADP(3−)]: CHEBI:456216; formula C10H12N5O10P2, charge -3; SMILES Nc1ncnc2c1ncn2[C@@H]1O[C@H](COP(=O)([O-])OP(=O)([O-])[O-])[C@@H](O)[C@H]1O
- phosphate [hydrogenphosphate]: CHEBI:43474; formula HO4P, charge -2; SMILES O=P([O-])([O-])O
- H(+) [hydron]: CHEBI:15378; formula H, charge 1; SMILES [H+]
Reaction SMILES (left to right): CC(C)(CO)[C@@H](O)C(=O)[O-].[NH3+]CCC(=O)[O-].NC1=NC=NC2=C1N=CN2[C@@H]1O[C@H](COP(=O)([O-])OP(=O)([O-])OP(=O)([O-])[O-])[C@@H](O)[C@H]1O>>CC(C)(CO)[C@@H](O)C(=O)NCCC(=O)[O-].NC1=NC=NC2=C1N=CN2[C@@H]1O[C@H](COP(=O)([O-])OP(=O)([O-])[O-])[C@@H](O)[C@H]1O.O=P([O-])([O-])O.[H+]
Status: approved, chemically balanced.
Cross-references: MetaCyc RXN-14175; KEGG R10821

Literature: PMID:18422645
